Impact of AMXT 1501 on fatty acid synthesis, polyamine catabolism, and regulation
Impact of Difluoromethylornithine and AMXT 1501 on Gene Expression and Capsule Regulation in Streptococcus pneumoniae. Moses B. Ayoola, et al. Biomolecules. 2024 Feb;14(2). PMC10887117, F6

Impact of AMXT 1501 on fatty acid synthesis, polyamine catabolism, and regulation. Genes encoding enzymes that utilize acetyl-CoA, derived from pyruvate, show significant downregulation (shown in red). Specifically, the expression of SPD0386, SPD0388, SPD0389, and SPD0390, which encode acetyl-CoA carboxylase biotin carboxyl carrier protein, acetyl-CoA carboxylase biotin carboxylase subunit, acetyl-CoA carboxylase carboxyltransferase subunit beta, and acetyl-CoA carboxylase carboxyl transferase subunit alpha, respectively, involved in the conversion of acetyl-CoA to malonyl-CoA, is hindered. Furthermore, additional critical enzymes in the fatty acid synthesis pathway, including SPD0383 (ACP S-malonyltransferase), SPD0385 (beta-ketoacyl-ACP synthase II), SPD0384 (3-oxoacyl-[acyl-carrier-protein] reductase), SPD0387 (3-hydroxyacyl-ACP dehydratase FabZ), and SPD0382 (enoyl-[acyl-carrier-protein] reductase FabK), which sequentially catalyze the formation of long-chain fatty acids from malonyl-CoA and its intermediates, are also downregulated. In an alternative pathway responsible for the catabolism and regulation of intracellular polyamines, acetyl-CoA is required to acetylate and remove excess polyamines. Upregulation of SPD1025 to SPD1028 (shown in blue) necessary for the conversion of pyruvate to acetyl-CoA supports the notion of cells actively using available acetyl-CoA for polyamine regulation and export from the intracellular matrix rather than fatty acid synthesis
